triostin A dithiol (cpd34565) in ModelSEED biochemistry

formula C50H64N12O12S2, charge 0, mass 1089.249; SMILES CC(C)[C@H]1C(=O)OC[C@@H](NC(=O)c2cnc3ccccc3n2)C(=O)N[C@@H](C)C(=O)N(C)[C@H](CS)C(=O)N(C)[C@@H](C(C)C)C(=O)OC[C@@H](NC(=O)c2cnc3ccccc3n2)C(=O)N[C@@H](C)C(=O)N(C)[C@H](CS)C(=O)N1C; InChIKey QYMSXAXODPEORA-SZZROTLHSA-N

MetaCyc CPD-18549

Formed in:
- 4 ATP + 4 S-Adenosyl-L-methionine + 2 L-Cysteine + 2 L-Valine + 2 QXC-D-Ser-L-Ala-NRPS <=> 4 PPi + 4 AMP + 8 H+ + 2 ACP + triostin A dithiol (rxn40929)
Consumed in:
- O2 + triostin A dithiol <=> H2O2 + triostin A (rxn46164)